Lysophosphatidic acid‐induced itch is mediated by signalling of LPA5 receptor, phospholipase D and TRPA1/TRPV1.
Lysophosphatidic acid‐induced itch is mediated by signalling of LPA5 receptor, phospholipase D and TRPA1/TRPV1. Hiroki Kittaka, et al. J Physiol. 2017 Apr 15;595(8):2681-2698. PMC5390871, F9

Extracellular LPA activates the LPA5 receptor and membrane lipids are metabolized mainly by PLD. PLD and iPLA2 activity leads to intracellular LPA production and the resulting LPA directly activates TRPA1 and TRPV1 through interactions with KK672–673/KR977–978 and K710 (Nieto‐Posadas et al. ), respectively, leading to an increase in [Ca2+]i. Thin grey lines, red circles and orange diamonds indicate hydrocarbon chains, phosphate groups and phosphorylcholine, respectively.

Possible Homo sapiens genes, matched automatically to the figure's text: LPA, CA1, PC
